Automatic matches of the figure's words to Homo sapiens gene names (unchecked): RAN, SHE, PTEN, POLE, HEY, LAP

Caption: The KEGG pathway for breast cancer.
Paper: Phenylpyrazalopyrimidines as Tyrosine Kinase Inhibitors: Synthesis, Antiproliferative Activity, and Molecular Simulations. Bhupender S. Chhikara, et al. Molecules. 2020 May;25(9):2135. PMC7249037, F7
Pathway figure: KEGG pathway for breast cancer
